MNXR109465: penicillin-N,2-oxoglutarate:oxygen oxidoreductase (ring-expanding)

Reaction: 2-oxoglutarate (MNXM1368744) + penicillin N (MNXM2027) + O2 (MNXM735438) = CO2 (MNXM13) + deacetoxycephalosporin C (MNXM2012) + succinate (MNXM25) + H2O (WATER)
Mass and charge balanced.
EC numbers: 1.14.20.1 (deacetoxycephalosporin-C synthase)

The same reaction in each source database:
- KEGG R05301 (penicillin-N,2-oxoglutarate:oxygen oxidoreductase (ring-expanding)): Penicillin N + 2-Oxoglutarate + Oxygen <=> Deacetoxycephalosporin C + Succinate + CO2 + H2O
- MetaCyc 1.14.20.1-RXN: penicillin N + 2-oxoglutarate + dioxygen => deacetoxycephalosporin C + succinate + CO2 + H2O
- Rhea 20748: penicillin N + 2-oxoglutarate + O2 = deacetoxycephalosporin C + succinate + CO2 + H2O
- SABIO-RK 4910: O2 + 2-Oxoglutarate + Penicillin N = H2O + CO2 + Succinate + Deacetoxycephalosporin C
- ModelSEED rxn03613 (penicillin-N,2-oxoglutarate:oxygen oxidoreductase (ring-expanding); DAOC synthase; DAOCS; R05301; deacetoxycephalosporin-C synthase; penicillin N expandase): O2 + 2-Oxoglutarate + Penicillin N = H2O + CO2 + Succinate + DAOC
